Fentanyl Action Pathway
Source: PathBank, through Pathway Commons. Organism: Homo sapiens.
Genes (36): ABCC8, ALG10B, ATP1A1, ATP1A2, ATP1A3, ATP1A4, ATP1B1, ATP1B2, ATP1B3, CACNA1A, CACNA1C, CACNA1G, CACNA1H, CACNA2D2, CACNB1, CHRNA4, CHRNB2, FXYD2, GRIN1, GRIN2A, GRIN3A, KCND2, KCNE2, KCNH2, KCNIP2, KCNQ2, KCNQ3, KCNQ4, KCNQ5, ORAI1, SCN10A, SCN1B, SCN5A, SNTA1, SNTB1, SNTB2
Small molecules (3): calcium(2+); potassium(1+); sodium(1+)
These relations were computed from reaction records, so a cited paper may support only one of the underlying steps.

Relations between its molecules:
Each of ABCC8, KCND2, KCNE2, KCNH2, KCNIP2 catalyses a step that precedes the step catalysed by ATP1A1, ATP1A2, ATP1A3, ATP1A4, ATP1B1, ATP1B2, ATP1B3, FXYD2 [PMID 2430951, 2477373, 2559024, 2838329, 8798450, 8918259 and 64 more].
ALG10B catalyses a step that precedes the step catalysed by ATP1A1, ATP1A2, ATP1A3, ATP1A4, ATP1B1, ATP1B2, ATP1B3, FXYD2.
Each of ATP1A1, ATP1A2, ATP1A3, ATP1A4, ATP1B1, ATP1B2, ATP1B3, FXYD2 catalyses a step that precedes the step catalysed by CHRNA4, CHRNB2, SCN10A, SCN1B, SCN5A [PMID 1309946, 1325650, 2430951, 2477373, 2559024, 2838329 and 51 more]; SNTA1, SNTB1, SNTB2.
Each of CHRNA4, CHRNB2 catalyses a step that precedes the step catalysed by ATP1A1, ATP1A2, ATP1A3, ATP1A4, ATP1B1, ATP1B2, ATP1B3, FXYD2 [PMID 1309946, 1325650, 2430951, 2477373, 2559024, 2838329 and 51 more].
Each of ABCC8, KCND2, KCNE2, KCNH2, KCNIP2 controls transport of the chemical potassium(1+) [PMID 9023774, 9230439, 9452476, 9831708, 10025409, 10219239 and 51 more].
ALG10B controls transport of the chemical potassium(1+).
Each of CACNA1A, CACNB1, GRIN1, GRIN2A, ORAI1 controls transport of the chemical calcium(2+) [PMID 1309948, 2457808, 2844759, 5961668, 6218823, 8107964 and 49 more].
Each of CACNA1C, CACNA2D2 controls transport of the chemical calcium(2+) [PMID 1309948, 2457808, 2844759, 5961668, 6218823, 7641683 and 63 more].
Each of CACNA1G, CACNA1H, GRIN3A, KCNQ2, KCNQ3, KCNQ4, KCNQ5 controls transport of the chemical calcium(2+).
Each of CHRNA4, CHRNB2 controls transport of the chemical sodium(1+) [PMID 1309946, 1325650, 7720699, 8626462, 8987816, 9037075 and 38 more]; potassium(1+); calcium(2+) [PMID 1309948, 2457808, 2844759, 5961668, 6218823, 8107964 and 49 more].
Each of SCN10A, SCN1B, SCN5A controls transport of the chemical sodium(1+) [PMID 1309946, 1325650, 7720699, 8626462, 8987816, 9037075 and 38 more].
Each of SNTA1, SNTB1, SNTB2 controls transport of the chemical sodium(1+).
Found in complexes with one another: ATP1A1, ATP1A2, ATP1A3, ATP1A4, ATP1B1, ATP1B2, ATP1B3, FXYD2 [PMID 14681455, 18075585, 19542013, 21228272, 25772291, 35803952 and 1 more].
Found in complexes with one another: CACNA1A, CACNA2D2, CACNB1.
Found in complexes with one another: GRIN1, GRIN2A, GRIN3A [PMID 14681455, 18184566, 19793963, 22246434, 24386575, 25556790 and 1 more].
Found in complexes with one another: CHRNA4, CHRNB2 [PMID 12202488].
Found in complexes with one another: KCND2, KCNIP2 [PMID 11747815, 14681455].
Found in complexes with one another: SCN10A, SCN1B.